Reaction: [Reduced NADPH---hemoprotein reductase] (MNXM728239) + O2 (MNXM735438) + sophoradiol (MNXM736973) = [Oxidized NADPH---hemoprotein reductase] (MNXM729103) + soyasapogenol B (MNXM731989) + H2O (WATER)
Not balanced or not checked.

The same reaction in each source database:
- KEGG: Sophoradiol + [Reduced NADPH---hemoprotein reductase] + Oxygen <=> Soyasapogenol B + [Oxidized NADPH---hemoprotein reductase] + H2O

Names: sophoradiol,[reduced NADPH---hemoprotein reductase]:oxygen oxidoreductase (24-hydroxylating); beta-amyrin 24-hydroxylase
EC numbers: 1.14.14.134 (beta-amyrin 24-hydroxylase)
Source identifiers: KEGG R09605
MetaNetX MNXR113020
